eicosanoyl-CoA + glycine = N-eicosanoylglycinate + CoA + H(+)
Rhea reaction RHEA:49792

Left side:
- eicosanoyl-CoA [icosanoyl-CoA(4−)]: CHEBI:57380; formula C41H70N7O17P3S, charge -4; SMILES CCCCCCCCCCCCCCCCCCCC(=O)SCCNC(=O)CCNC(=O)[C@H](O)C(C)(C)COP(=O)([O-])OP(=O)([O-])OC[C@H]1O[C@@H](n2cnc3c(N)ncnc32)[C@H](O)[C@@H]1OP(=O)([O-])[O-]
- glycine [glycine zwitterion]: CHEBI:57305; formula C2H5NO2, charge 0; SMILES [NH3+]CC(=O)[O-]
Right side:
- N-eicosanoylglycinate [N-icosanoylglycinate]: CHEBI:87391; formula C22H42NO3, charge -1; SMILES CCCCCCCCCCCCCCCCCCCC(=O)NCC(=O)[O-]
- CoA [coenzyme A(4−)]: CHEBI:57287; formula C21H32N7O16P3S, charge -4; SMILES CC(C)(COP(=O)([O-])OP(=O)([O-])OC[C@H]1O[C@@H](n2cnc3c(N)ncnc32)[C@H](O)[C@@H]1OP(=O)([O-])[O-])[C@@H](O)C(=O)NCCC(=O)NCCS
- H(+) [hydron]: CHEBI:15378; formula H, charge 1; SMILES [H+]
Reaction SMILES (left to right): CCCCCCCCCCCCCCCCCCCC(=O)SCCNC(=O)CCNC(=O)[C@H](O)C(C)(C)COP(=O)([O-])OP(=O)([O-])OC[C@H]1O[C@@H](N2C=NC3=C2N=CN=C3N)[C@H](O)[C@@H]1OP(=O)([O-])[O-].[NH3+]CC(=O)[O-]>>CCCCCCCCCCCCCCCCCCCC(=O)NCC(=O)[O-].CC(C)(COP(=O)([O-])OP(=O)([O-])OC[C@H]1O[C@@H](N2C=NC3=C2N=CN=C3N)[C@H](O)[C@@H]1OP(=O)([O-])[O-])[C@@H](O)C(=O)NCCC(=O)NCCS.[H+]
Status: approved, chemically balanced.
Gene Ontology function: GO:0047961 glycine N-acyltransferase activity
Specific form of: a fatty acyl-CoA + glycine = an N-(fatty acyl)-glycine + CoA + H(+) (RHEA:64244)

Enzymes curated in Swiss-Prot (3 proteins, 3 organisms):
- Homo sapiens (Human): BAAT, Bile acid-CoA:amino acid N-acyltransferase (Q14032; physiological direction left-to-right; experimental; PMID:12810727)
- Mus musculus (Mouse): Baat, Bile acid-CoA:amino acid N-acyltransferase (Q91X34; physiological direction left-to-right; by similarity)
- Rattus norvegicus (Rat): Baat, Bile acid-CoA:amino acid N-acyltransferase (Q63276; physiological direction left-to-right; by similarity)

Literature: PMID:12810727
